MNXR205506: reaction in the MetaNetX namespace

Reaction: (15Z)-tetracosenoyl-CoA + acetyl-CoA = 3-oxohexacosanoyl-CoA + CoA
Not balanced or not checked.
Compounds:
- (15Z)-tetracosenoyl-CoA (MNXM1103643; chebi:74128), C45H76N7O17P3S, charge -4, SMILES CCCCCCCC/C=C\CCCCCCCCCCCCCC(=O)SCCNC(=O)CCNC(=O)[C@H](O)C(C)(C)COP(=O)([O-])OP(=O)([O-])OC[C@H]1O[C@@H](N2C=NC3=C2N=CN=C3N)[C@H](O)[C@@H]1OP(=O)([O-])[O-]
- acetyl-CoA (MNXM1104266; chebi:57288), C23H34N7O17P3S, charge -4, SMILES CC(=O)SCCNC(=O)CCNC(=O)[C@H](O)C(C)(C)COP(=O)([O-])OP(=O)([O-])OC[C@H]1O[C@@H](N2C=NC3=C2N=CN=C3N)[C@H](O)[C@@H]1OP(=O)([O-])[O-]
- 3-oxohexacosanoyl-CoA (MNXM1106079; chebi:73980), C47H80N7O18P3S, charge -4, SMILES CCCCCCCCCCCCCCCCCCCCCCCC(=O)CC(=O)SCCNC(=O)CCNC(=O)[C@H](O)C(C)(C)COP(=O)([O-])OP(=O)([O-])OC[C@H]1O[C@@H](N2C=NC3=C2N=CN=C3N)[C@H](O)[C@@H]1OP(=O)([O-])[O-]
- CoA (MNXM727276; chebi:57287), C21H32N7O16P3S, charge -4, SMILES CC(C)(COP(=O)([O-])OP(=O)([O-])OC[C@H]1O[C@@H](N2C=NC3=C2N=CN=C3N)[C@H](O)[C@@H]1OP(=O)([O-])[O-])[C@@H](O)C(=O)NCCC(=O)NCCS

The same reaction in each source database:
- VMH HMR_3329: Coenzyme A + 3-Oxohexacosyl-CoA => Acetyl-CoA + nervonyl coenzyme A
